MNXR183889: reaction in the MetaNetX namespace

Reaction: 2-(3-{3-[(1E)-prop-1-en-1-yl]oxiran-2-yl}oxiran-2-yl)-5,6-dihydropyridine (MNXM818437) + H2O (WATER) = 2-(3-{3-[(1E)-prop-1-en-1-yl]oxiran-2-yl}oxiran-2-yl)-5,6-dihydro-1H-pyridin-2-ol (MNXM818438)
Mass and charge balanced.
Compounds:
- 2-(3-{3-[(1E)-prop-1-en-1-yl]oxiran-2-yl}oxiran-2-yl)-5,6-dihydropyridine (MNXM818437; metacycM:CPD-19926), C12H15NO2, charge 0, SMILES C/C=C/C1OC1C1OC1C1=NCCC=C1
- H2O (WATER; mnx:WATER), H2O, charge 0, SMILES [H]O[H]
- 2-(3-{3-[(1E)-prop-1-en-1-yl]oxiran-2-yl}oxiran-2-yl)-5,6-dihydro-1H-pyridin-2-ol (MNXM818438; metacycM:CPD-19928), C12H17NO3, charge 0, SMILES C/C=C/C1OC1C1OC1C1(O)C=CCCN1

The same reaction in each source database:
- MetaCyc RXN-18633: 2-(3-{3-[(1E)-prop-1-en-1-yl]oxiran-2-yl}oxiran-2-yl)-5,6-dihydro-1H-pyridin-2-ol => 2-(3-{3-[(1E)-prop-1-en-1-yl]oxiran-2-yl}oxiran-2-yl)-5,6-dihydropyridine + H2O
- ModelSEED rxn41164: 2-(3-{3-[(1E)-prop-1-en-1-yl]oxiran-2-yl}oxiran-2-yl)-5,6-dihydro-1H-pyridin-2-ol = H2O + H+ + 2-(3-{3-[(1E)-prop-1-en-1-yl]oxiran-2-yl}oxiran-2-yl)-5,6-dihydropyridine
